Complex: ADRB2-RAB11A complex
Species: Homo sapiens
Database: CORUM
Description: The beta-2 adrenergic receptor preferentially interacts with GDP-bound Rab11 (PMID: 18983266).
Functions: receptor recycling; GTPase activity; intracellular protein transport; G protein-coupled receptor signaling pathway; adrenergic receptor signaling pathway
Cell line: HEK293 cells
Purification: coimmunoprecipitation
Reference: PMID 18983266

Subunits (2):
- RAB11A (RAB11A, member RAS oncogene family): Ras-related protein Rab-11A
- ADRB2 (adrenoceptor beta 2): Beta-2 adrenergic receptor
